# GATOR2 complex
Organism: Drosophila melanogaster
Complex Portal accession: CPX-2664
Also called: Seh1 Associated Complex Activates TORC1 complex; SEACAT complex

Functions as an activator of the amino acid-sensing branch of the mTORC1 pathway. Indirectly activates mTORC1 through the inhibition of the Rag GTPase activating protein activity GATOR1 complex (CPX-2781).

Gene Ontology: GATOR2 complex (GO:0061700); cellular response to amino acid starvation (GO:0034198); regulation of TORC1 signaling (GO:1903432)

Components:
1. Nup44A (Nucleoporin seh1, UniProt Q7K2X8)
2. Sec13 (Protein SEC13 homolog, UniProt Q9V3J4)
3. Wdr59 (GATOR2 complex protein Wdr59, UniProt Q9VKK2)
4. mio (GATOR2 complex protein Mio, UniProt Q9VQ89)
5. Wdr24 (GATOR2 complex protein Wdr24, UniProt Q9XZ25)

Evidence: biological system reconstruction evidence based on inference from background scientific knowledge used in manual assertion (ECO:0005547)
References: PMID 27166823